# POLQ
Type: protein
Organism: Homo sapiens
Identifier: O75417
Protein name: DNA polymerase theta

Curated causal relations that act on it:
MDM2 (E3 ubiquitin-protein ligase Mdm2) destabilizes POLQ by polyubiquitination.
  Evidence (PMID 22056306; Homo sapiens, RKO cell): DNA polymerase eta is targeted by Mdm2 for polyubiquitination and proteasomal degradation in response to ultraviolet irradiation

MDM2 (E3 ubiquitin-protein ligase Mdm2) destabilizes POLQ by ubiquitination.
  Evidence (PMID 22056306; Homo sapiens): In addition, we showed that Mdm2 is able to promote the PolH ubiquitination and degradation. In contrast, ectopically expression of Mdm2 decreases PolH expression, which can be abrogated by the proteasome inhibitor MG132.